MNXR181272: alcohol dehydrogenase [NAD(P)+]

Reaction: (R)-(+)-citronellal (MNXM5387) + NADPH (MNXM738702) = NADP(+) (MNXM5) + (-)-thujan-3-ol (MNXM97633)
Not balanced or not checked.
Compounds:
- (R)-(+)-citronellal (MNXM5387; chebi:299), C10H18O, charge 0, SMILES CC(C)=CCC[C@@H](C)CC=O
- NADPH (MNXM738702; chebi:57783), C21H26N7O17P3, charge -4, SMILES NC(=O)C1=CN([C@@H]2O[C@H](COP(=O)([O-])OP(=O)([O-])OC[C@H]3O[C@@H](N4C=NC5=C4N=CN=C5N)[C@H](OP(=O)([O-])[O-])[C@@H]3O)[C@@H](O)[C@H]2O)C=CC1
- NADP(+) (MNXM5; chebi:58349), C21H25N7O17P3, charge -3, SMILES NC(=O)C1=CC=C[N+]([C@@H]2O[C@H](COP(=O)([O-])OP(=O)([O-])OC[C@H]3O[C@@H](N4C=NC5=C4N=CN=C5N)[C@H](OP(=O)([O-])[O-])[C@@H]3O)[C@@H](O)[C@H]2O)=C1
- (-)-thujan-3-ol (MNXM97633; metacycM:CPD-14065), C10H18O, charge 0, SMILES CC(C)[C@]12C[C@H](O)[C@H](C)[C@@H]1C2
EC numbers: 1.1.1.71 (alcohol dehydrogenase [NAD(P)(+)])

The same reaction in each source database:
- ModelSEED rxn35937 (alcohol dehydrogenase [NAD(P)+]; ALCOHOL-DEHYDROGENASE-NADP+-RXN.c.metaexp.CPD-12885_CPD-14065_NADP_NADPH; alcohol dehydrogenase [NAD(P)]; alcohol:NAD(P)+ oxidoreductase; aldehyde reductase (NADPH/NADH); retinal reductase): NADP + H+ + (-)-thujan-3-ol = NADPH + (R)-(+)-Citronellal
